Relations of Homo sapiens HDAC5 in PhosphoSitePlus, through Pathway Commons

HDAC5 has its phosphorylation controlled by AURKB [PMID 20068231, 20363803, 21081666, 21712546, 21857030, 22865920 and 5 more]; CAMK1 [PMID 11081517, 15728188, 16584705, 16980613, 18184930, 18332134 and 31 more]; CAMK2A [PMID 11081517, 15728188, 16584705, 16980613, 18184930, 18332134 and 31 more]; CAMK4 [PMID 11081517, 15728188, 16584705, 16980613, 18184930, 18332134 and 31 more]; CDK5 [PMID 20068231, 20716686, 21081666, 21712546, 22243750, 23161540 and 7 more]; MAP3K7 [PMID 11081517, 16980613, 18184930, 18332134, 18509061, 18951085 and 26 more]; MARK2 [PMID 11081517, 16980613, 18184930, 18332134, 18509061, 18951085 and 26 more]; PKN1 [PMID 20188095]; PRKAA1 [PMID 11081517, 15728188, 16584705, 16980613, 18184930, 18332134 and 31 more]; PRKAA2 [PMID 11081517, 15728188, 16584705, 16980613, 18184930, 18332134 and 31 more]; PRKACA [PMID 20068231, 20716686, 21081666, 21712546, 22243750, 23161540 and 7 more]; PRKCA [PMID 11081517, 16980613, 18184930, 18332134, 18509061, 18951085 and 26 more]; PRKCD [PMID 11081517, 16980613, 18184930, 18332134, 18509061, 18951085 and 26 more]; PRKD1 [PMID 11081517, 15728188, 16584705, 16980613, 18184930, 18332134 and 31 more]; PRKD2 [PMID 11081517, 15728188, 16584705, 18184930, 18332134, 18509061 and 17 more]; PRKD3 [PMID 11081517, 15728188, 16584705, 18184930, 18332134, 18509061 and 17 more]; PTK2 [PMID 32612176]; SIK1 [PMID 18951085, 19413330, 21081666, 21983960, 23186163, 23312004 and 7 more]; SIK2 [PMID 11081517, 16980613, 18184930, 18332134, 18509061, 18951085 and 26 more].
HDAC5 has its state changed by PRKAA1 [PMID 11081517, 15728188, 16584705, 16980613, 18184930, 18332134 and 32 more].